Atp5j2: innate immunity interactions
Curated in InnateDB. Organism: Mus musculus.

Eed interacts with Atp5j2 (physical association). coimmunoprecipitation, stem cell, embryo, PMID 24457600; affinity chromatography technology, PMID 24457600